EC 1.1.1.65: pyridoxine 4-dehydrogenase

Other names: PL reductase; pyridoxal reductase; pyridoxine dehydrogenase
Class: Oxidoreductases (EC 1.-.-.-) > Acting on the CH-OH group of donors (EC 1.1.-.-) > With NAD(+) or NADP(+) as acceptor (EC 1.1.1.-)
Reaction catalysed:
- pyridoxine + NADP(+) = pyridoxal + NADPH + H(+)
Rhea reactions: pyridoxine + NADP(+) = pyridoxal + NADPH + H(+) (RHEA:16129)
Comments:
- Also oxidizes pyridoxine phosphate.
Pathways recorded on its proteins:
- Cofactor degradation; B6 vitamer degradation; pyridoxal from pyridoxine (dehydrogenase route) (3)

Swiss-Prot proteins (5 in 4 organisms):
- Arabidopsis thaliana (Mouse-ear cress): PLR1 (Q56Y42)
- Escherichia coli (strain K12): pdxI (P25906)
- Saccharomyces cerevisiae (strain ATCC 204508 / S288c) (Baker's yeast): YPR127W (Q06494)
- Schizosaccharomyces pombe (strain 972 / ATCC 24843) (Fission yeast): plr1 (O14295), SPCC1281.04 (O94521)
